MNXR135344: reaction in the MetaNetX namespace

Reaction: alpha-D-Galactosyl-1,3-D-galactosylbeta-1,4-N-acetylglucosaminyl glycopeptide (MNXM10650) = alpha-D-Galp-(1->3)-[alpha-L-Fucp-(1->2)]-beta-D-Galp-(1->3)-beta-D-GlcpNAc-(1->3)-beta-D-Galp-(1->4)-beta-D-Glcp-(1->1')-Cer (MNXM4447)
Not balanced or not checked.
Compounds:
- alpha-D-Galactosyl-1,3-D-galactosylbeta-1,4-N-acetylglucosaminyl glycopeptide (MNXM10650; chebi:28347)
- alpha-D-Galp-(1->3)-[alpha-L-Fucp-(1->2)]-beta-D-Galp-(1->3)-beta-D-GlcpNAc-(1->3)-beta-D-Galp-(1->4)-beta-D-Glcp-(1->1')-Cer (MNXM4447; chebi:28287), C57H99N2O32*, charge 0, SMILES [*]C(=O)N[C@@H](CO[C@@H]1O[C@H](CO)[C@@H](O[C@@H]2O[C@H](CO)[C@H](O)[C@H](O[C@@H]3O[C@H](CO)[C@@H](O)[C@H](O[C@@H]4O[C@H](CO)[C@H](O)[C@H](O[C@H]5O[C@H](CO)[C@H](O)[C@H](O)[C@H]5O)[C@H]4O[C@@H]4O[C@@H](C)[C@@H](O)[C@@H](O)[C@@H]4O)[C@H]3NC(C)=O)[C@H]2O)[C@H](O)[C@H]1O)[C@H](O)/C=C/CCCCCCCCCCCCC

The same reaction in each source database:
- ModelSEED rxn06747: alpha-D-Galactosyl-1,3-D-galactosylbeta-1,4-N-acetyglucosaminyl- glycopeptide = Gal-alpha1->3(Fuc-alpha1->2)Gal-beta1->3GlcNAc-beta1->3LacCer
